iECSF_1327: Cofactor and Prosthetic Group Biosynthesis (part 2 of 2)
Organism: Escherichia coli SE15
228 reactions and 180 genes.

109. Protoporphyrinogen oxidase (aerobic), EC 1.3.3.4
   1.5 O2 + Protoporphyrinogen IX => 3 H2O + Protoporphyrin  (cytosol)
   Genes: ECSF_3707

110. Protoporphyrinogen oxidase (anaerobic), EC 1.3.3.4
   3 Fumarate + Protoporphyrinogen IX => Protoporphyrin + 3 Succinate  (cytosol)
   Genes: ECSF_3707

111. Oxygen Independent coproporphyrinogen-III oxidase, EC 1.3.98.3, 1.3.99.22
   2 S-Adenosyl-L-methionine + Coproporphyrinogen III => 2 CO2 + 2 5'-Deoxyadenosine + 2 L-Methionine + Protoporphyrinogen IX  (cytosol)
   Genes: ECSF_3720

112. O-Phospho-4-hydroxy-L-threonine:2-oxoglutarate aminotransferase, EC 2.6.1.52
   L-Glutamate + 2-Oxo-3-hydroxy-4-phosphobutanoate <=> 2-Oxoglutarate + O-Phospho-4-hydroxy-L-threonine  (cytosol)
   Genes: ECSF_0828

113. 2-succinyl-5-enolpyruvyl-6-hydroxy-3-cyclohexene-1-carboxylate synthase, EC 2.2.1.9
   2-Oxoglutarate + H+ + Isochorismate => 2-succinyl-5-enolpyruvyl-6-hydroxy-3-cyclohexene-1-carboxylate + CO2  (cytosol)
   Genes: ECSF_2145

114. 2-succinyl-6-hydroxy-2,4-cyclohexadiene 1-carboxylate synthase, EC 4.2.99.20
   2-succinyl-5-enolpyruvyl-6-hydroxy-3-cyclohexene-1-carboxylate => 2-Succinyl-6-hydroxy-2,4-cyclohexadiene-1-carboxylate + Pyruvate  (cytosol)
   Genes: ECSF_2144

115. O-succinylbenzoate-CoA synthase, EC 4.2.1.113
   2-Succinyl-6-hydroxy-2,4-cyclohexadiene-1-carboxylate => H2O + O-Succinylbenzoate  (cytosol)
   Genes: ECSF_2142

116. O-succinylbenzoate-CoA ligase, EC 6.2.1.26
   ATP + CoA + O-Succinylbenzoate => AMP + Diphosphate + O-Succinylbenzoyl-CoA  (cytosol)
   Genes: ECSF_2141

117. 1,4-dihydroxy-2-napthoyl-CoA synthase
   H+ + O-Succinylbenzoyl-CoA => 1,4-dihydroxy-2-napthoyl-CoA + H2O  (cytosol)
   Genes: ECSF_2143

118. 1,4-dihydroxy-2-napthoyl-CoA thioesterase
   1,4-dihydroxy-2-napthoyl-CoA + H2O => CoA + 1,4-Dihydroxy-2-naphthoate + H+  (cytosol)
   Genes: ECSF_0669

119. Naphthoate synthase, EC 4.1.3.36
   O-Succinylbenzoyl-CoA => CoA + 1,4-Dihydroxy-2-naphthoate  (cytosol)
   Genes: ECSF_2143

120. 4-Hydroxy-L-threonine synthase, EC 4.2.3.1
   H2O + O-Phospho-4-hydroxy-L-threonine => 4-Hydroxy-L-threonine + Phosphate  (cytosol)
   Genes: ECSF_0004

121. 4-Hydroxy-L-threonine kinase, EC 2.7.1
   4-Hydroxy-L-threonine + ATP => ADP + H+ + O-Phospho-4-hydroxy-L-threonine  (cytosol)
   Genes: ECSF_0003

122. Acyl-carrier protein synthase, EC 2.7.8.7
   Apoprotein + CoA => Acyl carrier protein + H+ + Adenosine 3',5'-bisphosphate  (cytosol)
   Genes: ECSF_3294 or ECSF_2402

123. 4-amino-2-methyl-5-phosphomethylpyrimidine synthetase
   5-amino-1-(5-phospho-D-ribosyl)imidazole + H2O + NAD+ => 4-Amino-2-methyl-5-phosphomethylpyrimidine + 2 Formate + 3 H+ + NADH  (cytosol)
   Genes: ECSF_3848

124. Phosphomethylpyrimidine kinase, EC 2.7.4.7
   4-Amino-2-methyl-5-phosphomethylpyrimidine + ATP => 2-Methyl-4-amino-5-hydroxymethylpyrimidine diphosphate + ADP  (cytosol)
   Genes: ECSF_1985

125. 2-Methyl-4-amino-5-hydroxymethylpyrimidine diphosphatase
   2-Methyl-4-amino-5-hydroxymethylpyrimidine diphosphate + H2O => 4-Amino-2-methyl-5-phosphomethylpyrimidine + H+ + Phosphate  (cytosol)
   Genes: ECSF_0407 or ECSF_1034

126. L-aspartate oxidase
   L-Aspartate + Ubiquinone-8 => H+ + Iminoaspartate + Ubiquinol-8  (cytosol)
   Genes: ECSF_2413

127. Quinolinate synthase, EC 2.5.1.72
   Dihydroxyacetone phosphate + Iminoaspartate => 2 H2O + Phosphate + Quinolinate  (cytosol)
   Genes: ECSF_0676

128. Nicotinate-nucleotide diphosphorylase (carboxylating), EC 2.4.2.19
   2 H+ + 5-Phospho-alpha-D-ribose 1-diphosphate + Quinolinate => CO2 + Nicotinate D-ribonucleotide + Diphosphate  (cytosol)
   Genes: ECSF_0117

129. Nicotinate-nucleotide dimethylbenzimidazole phosphoribosyltransferase, EC 2.4.2.21
   5,6-Dimethylbenzimidazole + Nicotinate D-ribonucleotide => N1-(5-Phospho-alpha-D-ribosyl)-5,6-dimethylbenzimidazole + H+ + Nicotinate  (cytosol)
   Genes: ECSF_1849

130. Alpha-ribazole 5-phosphate phosphatase, EC 3.1.3.73
   N1-(5-Phospho-alpha-D-ribosyl)-5,6-dimethylbenzimidazole + H2O => Phosphate + N1-(alpha-D-ribosyl)-5,6-dimethylbenzimidazole  (cytosol)
   Genes: ECSF_0578

131. Adenosylcobalamin 5'-phosphate synthase, EC 2.7.8.26
   Adenosine-GDP-cobinamide + N1-(alpha-D-ribosyl)-5,6-dimethylbenzimidazole => Adenosylcobalamin + GMP + H+  (cytosol)
   Genes: ECSF_1850

132. Cob(I)alamin adenosyltransferase, EC 2.5.1.17
   ATP + Cob(I)alamin + H+ <=> Adenosylcobalamin + Inorganic triphosphate  (cytosol)
   Genes: ECSF_1250

133. Cobinamide adenyltransferase, EC 2.5.1.17
   ATP + Cobinamide + H+ <=> Adenosyl cobinamide + Inorganic triphosphate  (cytosol)
   Genes: ECSF_1250

134. Adenosyl cobinamide kinase, EC 2.7.1.156
   Adenosyl cobinamide + ATP => Adenosyl cobinamide phosphate + ADP + H+  (cytosol)
   Genes: ECSF_1851

135. Adenosyl cobinamide phosphate guanyltransferase, EC 2.7.7.62
   Adenosyl cobinamide phosphate + GTP + H+ => Adenosine-GDP-cobinamide + Diphosphate  (cytosol)
   Genes: ECSF_1851

136. Adenosylcobalamin phosphate synthase
   N1-(5-Phospho-alpha-D-ribosyl)-5,6-dimethylbenzimidazole + Adenosine-GDP-cobinamide => Adenosylcobalamin-phosphate + GMP + H+  (cytosol)
   Genes: ECSF_1850

137. Adenosylcobalamin phosphate phosphatase
   Adenosylcobalamin-phosphate [cytosol] + H2O [periplasm] => Adenosylcobalamin [cytosol] + Phosphate [periplasm]
   Genes: ECSF_0578

138. Nicotinic acid mononucleotide pyrophosphorylase, EC 6.3.4.21
   ATP + H2O + Nicotinate + 5-Phospho-alpha-D-ribose 1-diphosphate => ADP + Nicotinate D-ribonucleotide + Phosphate + Diphosphate  (cytosol)
   Genes: ECSF_0852

139. L-aspartate oxidase
   L-Aspartate + Menaquinone 8 => H+ + Iminoaspartate + Menaquinol 8  (cytosol)
   Genes: ECSF_2413

140. L-aspartate oxidase, EC 1.5.99
   L-Aspartate + Fumarate => H+ + Iminoaspartate + Succinate  (cytosol)
   Genes: ECSF_2413

141. L-aspartate oxidase, EC 1.4.3.16
   L-Aspartate + O2 => Hydrogen peroxide + H+ + Iminoaspartate  (cytosol)
   Genes: ECSF_2413

142. Aspartate 1-decarboxylase, EC 4.1.1.15, 4.1.1.11
   L-Aspartate + H+ => Beta-Alanine + CO2  (cytosol)
   Genes: ECSF_0144

143. Pantothenate synthase, EC 6.3.2.1
   Beta-Alanine + ATP + (R)-Pantoate => AMP + H+ + (R)-Pantothenate + Diphosphate  (cytosol)
   Genes: ECSF_0146

144. Pantothenate kinase, EC 2.7.1.33
   ATP + (R)-Pantothenate => D-4'-Phosphopantothenate + ADP + H+  (cytosol)
   Genes: ECSF_3833

145. Phosphopantothenate-cysteine ligase, EC 6.3.2.5
   D-4'-Phosphopantothenate + CTP + L-Cysteine => N-((R)-4-Phosphopantothenoyl)-L-cysteine + CMP + H+ + Diphosphate  (cytosol)
   Genes: ECSF_3475

146. Phosphopantothenoylcysteine decarboxylase, EC 4.1.1.36
   N-((R)-4-Phosphopantothenoyl)-L-cysteine + H+ => CO2 + Pantetheine 4'-phosphate  (cytosol)
   Genes: ECSF_3475

147. Pantetheine-phosphate adenylyltransferase, EC 2.7.7.3
   ATP + H+ + Pantetheine 4'-phosphate => Dephospho-CoA + Diphosphate  (cytosol)
   Genes: ECSF_3470

148. Dephospho-CoA kinase, EC 2.7.1.24
   ATP + Dephospho-CoA => ADP + CoA + H+  (cytosol)
   Genes: ECSF_0112

149. Triphosphoribosyl-dephospho-CoA synthase, EC 2.4.2.52
   ATP + Dephospho-CoA => 2'-(5''-triphosphoribosyl)-3'-dephospho-CoA + Adenine  (cytosol)
   Genes: ECSF_0553

150. Chorismate pyruvate lyase, EC 4.1.3.40
   Chorismate => 4-Hydroxybenzoate + Pyruvate  (cytosol)
   Genes: ECSF_3895

151. Cyclic pyranopterin monophosphate synthase, EC 4.1.99.18
   GTP + H2O => Cyclic pyranopterin monophosphate + Diphosphate  (cytosol)
   Genes: ECSF_0707 and ECSF_0709

152. 3,4-Dihydroxy-2-butanone-4-phosphate synthase, EC 4.1.99.12
   D-Ribulose 5-phosphate => 3,4-dihydroxy-2-butanone 4-phosphate + Formate + H+  (cytosol)
   Genes: ECSF_2890

153. Riboflavin synthase, EC 2.5.1.9, 2.5.1.78
   4-(1-D-Ribitylamino)-5-aminouracil + 3,4-dihydroxy-2-butanone 4-phosphate => 6,7-Dimethyl-8-(1-D-ribityl)lumazine + 2 H2O + Phosphate  (cytosol)
   Genes: ECSF_1524

154. Riboflavin synthase, EC 2.5.1.9
   2 6,7-Dimethyl-8-(1-D-ribityl)lumazine => 4-(1-D-Ribitylamino)-5-aminouracil + Riboflavin  (cytosol)
   Genes: ECSF_0375

155. Flavin reductase, EC 1.5.1.41, 1.5.1.30
   H+ + NADPH + Riboflavin => NADP+ + Reduced riboflavin  (cytosol)
   Genes: ECSF_3701 or (ECSF_2552 and ECSF_2553)

156. Flavin reductase (NAD), EC 1.5.1.41, 1.5.1.36
   H+ + NADH + Riboflavin => NAD+ + Reduced riboflavin  (cytosol)
   Genes: ECSF_3701

157. Riboflavin kinase, EC 2.7.1.26
   ATP + Riboflavin => ADP + FMN + H+  (cytosol)
   Genes: ECSF_0026

158. FMN adenylyltransferase, EC 2.7.7.2
   ATP + FMN + H+ => FAD + Diphosphate  (cytosol)
   Genes: ECSF_0026

159. FMN reductase, EC 1.5.1.41, 1.5.1.42, 1.5.1.36, 1.5.1.39, 1.5.1.-
   FMN + H+ + NADH => Reduced FMN + NAD+  (cytosol)
   Genes: ECSF_0858 or ECSF_3701

160. FMN reductase, EC 1.5.1.38, 1.5.1.39, 1.5.1.-
   FMN + H+ + NADPH => Reduced FMN + NADP+  (cytosol)
   Genes: ECSF_3701 or ECSF_0858 or (ECSF_2552 and ECSF_2553)

161. 2,3-dihydroxybenzoylserine hydrolase
   2,3-dihydroxybenzoylserine + H2O => 2,3-Dihydroxybenzoate + L-Serine  (cytosol)

162. 2,3-dihydro-2,3-dihydroxybenzoate dehydrogenase, EC 1.3.1.28
   2,3-Dihydro-2,3-dihydroxybenzoate + NAD+ <=> 2,3-Dihydroxybenzoate + H+ + NADH  (cytosol)
   Genes: ECSF_0537

163. 2,3-dihydroxybenzoate adenylate synthase, EC 2.7.7.58
   2,3-Dihydroxybenzoate + ATP + H+ => (2,3-Dihydroxybenzoyl)adenylate + Diphosphate  (cytosol)
   Genes: ECSF_0535

164. Enterochelin synthase
   3 (2,3-Dihydroxybenzoyl)adenylate + 3 L-seryl-AMP => 6 AMP + Enterochelin + 9 H+  (cytosol)
   Genes: ECSF_0523

165. (L-seryl)adenylate synthase
   ATP + H+ + L-Serine <=> Diphosphate + L-seryl-AMP  (cytosol)
   Genes: ECSF_0527

166. 1-Deoxy-D-xylulose kinase, EC 2.7.1
   ATP + 1-deoxy-D-xylulose => ADP + 1-deoxy-D-xylulose 5-phosphate + H+  (cytosol)
   Genes: ECSF_3399

167. Erythrose 4-phosphate dehydrogenase, EC 1.2.1.72
   D-Erythrose 4-phosphate + H2O + NAD+ <=> 4-Phospho-D-erythronate + 2 H+ + NADH  (cytosol)
   Genes: ECSF_2719 or ECSF_1640

168. Erythronate 4-phosphate (4per) dehydrogenase, EC 1.1.1.290
   4-Phospho-D-erythronate + NAD+ <=> H+ + NADH + 2-Oxo-3-hydroxy-4-phosphobutanoate  (cytosol)
   Genes: ECSF_2197

169. FAD reductase, EC 1.5.1.37, 1.5.1.36, 1.5.1.45
   FAD + H+ + NADH => FADH2 + NAD+  (cytosol)
   Genes: ECSF_3701

170. GDP diphosphokinase, EC 2.7.6.5
   ATP + GDP => AMP + H+ + Guanosine 3',5'-bis(diphosphate)  (cytosol)
   Genes: ECSF_2575 or ECSF_3486

171. Guanosine-3',5'-bis(diphosphate) 3'-diphosphatase, EC 3.1.7.2
   H2O + Guanosine 3',5'-bis(diphosphate) => GDP + Diphosphate  (cytosol)
   Genes: ECSF_3486

172. FAD reductase, EC 1.5.1.45, 1.5.1.30
   FAD + H+ + NADPH => FADH2 + NADP+  (cytosol)
   Genes: ECSF_2552 and ECSF_2553

173. Glutathione hydralase (periplasmic), EC 3.4.19.13
   Reduced glutathione + H2O => Cys Gly + L-Glutamate  (periplasm)
   Genes: ECSF_3264

174. GTP cyclohydrolase I, EC 3.5.4.16
   GTP + H2O => 2-Amino-4-hydroxy-6-(erythro-1,2,3-trihydroxypropyl)dihydropteridine triphosphate + Formate + H+  (cytosol)
   Genes: ECSF_2035

175. 6-carboxy-5,6,7,8-tetrahydropterin synthase, EC 4.1.2.50
   2-Amino-4-hydroxy-6-(erythro-1,2,3-trihydroxypropyl)dihydropteridine triphosphate + H2O => Acetaldehyde + 6-carboxy-5,6,7,8-tetrahydropterin + H+ + Inorganic triphosphate  (cytosol)
   Genes: ECSF_2554

176. 7-deaza-7-carboxyguanine synthase, EC 4.3.99.3
   6-carboxy-5,6,7,8-tetrahydropterin + H+ => 7-deaza-7-carboxyguanine + Ammonium  (cytosol)

177. 7-cyano-7-carbaguanine synthase, EC 6.3.4.20
   ATP + 7-deaza-7-carboxyguanine + Ammonium => ADP + H2O + H+ + Phosphate + 7-cyano-7-carbaguanine  (cytosol)
   Genes: ECSF_0405

178. 7-cyano-7-deazaguanine reductase, EC 1.7.1.13
   3 H+ + 2 NADPH + 7-cyano-7-carbaguanine => 2 NADP+ + 7-aminomethyl-7-deazaguanine  (cytosol)
   Genes: ECSF_2585

179. Dihydroneopterin triphosphate pyrophosphatase, EC 3.6.1.67
   2-Amino-4-hydroxy-6-(erythro-1,2,3-trihydroxypropyl)dihydropteridine triphosphate + H2O => Dihydroneopterin monophosphate + H+ + Diphosphate  (cytosol)
   Genes: ECSF_0109 or ECSF_1725

180. Dihydroneopterin monophosphate dephosphorylase, EC 3.6.1.-
   Dihydroneopterin monophosphate + H2O => Dihydroneopterin + Phosphate  (cytosol)

181. Dihydroneopterin aldolase reversible, EC 4.1.2.25
   Dihydroneopterin <=> 6-hydroxymethyl dihydropterin + Glycolaldehyde  (cytosol)
   Genes: ECSF_2902

182. 6-hydroxymethyl-dihydropterin pyrophosphokinase, EC 2.7.6.3
   6-hydroxymethyl dihydropterin + ATP => 6-hydroxymethyl-dihydropterin pyrophosphate + AMP + H+  (cytosol)
   Genes: ECSF_0155

183. Dihydroneopterin epimerase
   Dihydroneopterin <=> Dihydromonapterin  (cytosol)
   Genes: ECSF_2902

184. Dihydromonapterin reductase
   Dihydromonapterin + H+ + NADPH => NADP+ + Tetrahydromonapterin  (cytosol)
   Genes: ECSF_1467

185. Dihydroneopterin triphosphate 2'-epimerase, EC 5.1.99.
   2-Amino-4-hydroxy-6-(erythro-1,2,3-trihydroxypropyl)dihydropteridine triphosphate <=> Dihydromonapterin-triphosphate  (cytosol)
   Genes: ECSF_2180

186. GTP cyclohydrolase II (25drapp), EC 3.5.4.25
   GTP + 3 H2O => 2,5-Diamino-6-(ribosylamino)-4-(3H)-pyrimidinone 5'-phosphate + Formate + 2 H+ + Diphosphate  (cytosol)
   Genes: ECSF_1259

187. Diaminohydroxyphosphoribosylaminopryrimidine deaminase (25drapp), EC 3.5.4.26
   2,5-Diamino-6-(ribosylamino)-4-(3H)-pyrimidinone 5'-phosphate + H2O + H+ => 5-Amino-6-(5'-phosphoribosylamino)uracil + Ammonium  (cytosol)
   Genes: ECSF_0374

188. 5-amino-6-(5-phosphoribosylamino)uracil reductase, EC 1.1.1.193
   5-Amino-6-(5'-phosphoribosylamino)uracil + H+ + NADPH => 5-Amino-6-(5'-phosphoribitylamino)uracil + NADP+  (cytosol)
   Genes: ECSF_0374

189. Pyrimidine phosphatase, EC 3.1.3.104, 3.1.3.-
   5-Amino-6-(5'-phosphoribitylamino)uracil + H2O => 4-(1-D-Ribitylamino)-5-aminouracil + Phosphate  (cytosol)

190. GTP diphosphokinase, EC 2.7.6.5
   ATP + GTP => AMP + Guanosine 3'-diphosphate 5'-triphosphate + H+  (cytosol)
   Genes: ECSF_2575

191. Guanosine 3'-diphosphate 5'-triphosphate 3'-diphosphatase, EC 3.1.7.2
   Guanosine 3'-diphosphate 5'-triphosphate + H2O => GTP + Diphosphate  (cytosol)
   Genes: ECSF_3486

192. Guanosine-5'-triphosphate,3'-diphosphate diphosphatase, EC 3.6.1.40, 3.6.1.11
   Guanosine 3'-diphosphate 5'-triphosphate + H2O => H+ + Phosphate + Guanosine 3',5'-bis(diphosphate)  (cytosol)
   Genes: ECSF_3618

193. Hydroxyethylthiazole kinase, EC 2.7.1.50
   4-Methyl-5-(2-hydroxyethyl)-thiazole + ATP => 4-Methyl-5-(2-phosphoethyl)-thiazole + ADP + H+  (cytosol)
   Genes: ECSF_1986

194. Isochorismate synthase, EC 5.4.4.2
   Chorismate <=> Isochorismate  (cytosol)
   Genes: ECSF_2146

195. Isochorismatase, EC 3.3.2.1
   H2O + Isochorismate => 2,3-Dihydro-2,3-dihydroxybenzoate + Pyruvate  (cytosol)
   Genes: ECSF_0536

196. Isochorismate synthase, EC 5.4.4.2
   Chorismate => Isochorismate  (cytosol)
   Genes: ECSF_0534

197. Hydroxymethylpyrimidine kinase (ATP), EC 2.7.1.49
   4-Amino-5-hydroxymethyl-2-methylpyrimidine + ATP => 4-Amino-2-methyl-5-phosphomethylpyrimidine + ADP + H+  (cytosol)
   Genes: ECSF_1985 or ECSF_2282

198. Lipoate-ATP adenylate transferase, EC 6.3.1.20, 2.7.7.63
   ATP + Lipoate => Lipoyl-AMP + Diphosphate  (cytosol)
   Genes: ECSF_4319

199. Lipoyl-adenylate protein ligase
   Lipoyl-AMP => AMP + Lipoate (protein bound)  (cytosol)
   Genes: ECSF_4319

200. Lipoyl(octanoyl) transferase
   H+ + Octanoyl-ACP (n-C8:0ACP) => Acyl carrier protein + Octanoate (protein bound)  (cytosol)
   Genes: ECSF_0569

201. Malonyl-CoA methyltransferase
   S-Adenosyl-L-methionine + Malonyl CoA => S-Adenosyl-L-homocysteine + Malonyl-CoA methyl ester  (cytosol)
   Genes: ECSF_0703

202. 3-Oxo-glutaryl-[ACP] methyl ester synthase
   H+ + Malonyl-[acyl-carrier protein] + Malonyl-CoA methyl ester => CO2 + CoA + 3-Oxo-glutaryl-[acyl-carrier protein] methyl ester  (cytosol)
   Genes: ECSF_0990

203. 3-Oxo-glutaryl-[ACP] methyl ester reductase
   H+ + NADPH + 3-Oxo-glutaryl-[acyl-carrier protein] methyl ester => 3-Hydroxyglutaryl-[acyl-carrier protein] methyl ester + NADP+  (cytosol)
   Genes: ECSF_0992

204. 3-Oxo-glutaryl-[ACP] methyl ester dehydratase, EC 4.2.1.59
   3-Hydroxyglutaryl-[acyl-carrier protein] methyl ester => Enoylglutaryl-[acyl-carrier protein] methyl ester + H2O  (cytosol)
   Genes: ECSF_0195

205. Enoylglutaryl-[ACP] methyl ester reductase, EC 1.3.1.10
   Enoylglutaryl-[acyl-carrier protein] methyl ester + H+ + NADPH => Glutaryl-[acyl-carrier protein] methyl ester + NADP+  (cytosol)
   Genes: ECSF_1272

206. 3-Oxo-pimeloyl-[ACP] methyl ester synthase
   Glutaryl-[acyl-carrier protein] methyl ester + H+ + Malonyl-[acyl-carrier protein] => Acyl carrier protein + CO2 + 3-Oxo-pimeloyl-[acyl-carrier protein] methyl ester  (cytosol)
   Genes: ECSF_2200

207. 3-Oxo-pimeloyl-[ACP] methyl ester reductase
   H+ + NADPH + 3-Oxo-pimeloyl-[acyl-carrier protein] methyl ester => 3-Hydroxypimeloyl-[acyl-carrier protein] methyl ester + NADP+  (cytosol)
   Genes: ECSF_0992

208. 3-Oxo-pimeloyl-[ACP] methyl ester dehydratase, EC 4.2.1.59
   3-Hydroxypimeloyl-[acyl-carrier protein] methyl ester => Enoylpimeloyl-[acyl-carrier protein] methyl ester + H2O  (cytosol)
   Genes: ECSF_0195

209. Enoylpimeloyl-[ACP] methyl ester reductase, EC 1.3.1.10
   Enoylpimeloyl-[acyl-carrier protein] methyl ester + H+ + NADPH => NADP+ + Pimeloyl-[acyl-carrier protein] methyl ester  (cytosol)
   Genes: ECSF_1272

210. Pimeloyl-[ACP] methyl ester esterase, EC 3.1.1.85
   H2O + Pimeloyl-[acyl-carrier protein] methyl ester => Methanol + Pimeloyl-[acyl-carrier protein]  (cytosol)
   Genes: ECSF_3234

211. 3-methyl-2-oxobutanoate hydroxymethyltransferase, EC 2.1.2.11
   3-Methyl-2-oxobutanoate + H2O + 5,10-Methylenetetrahydrofolate => 2-Dehydropantoate + 5,6,7,8-Tetrahydrofolate  (cytosol)
   Genes: ECSF_0147

212. 2-dehydropantoate 2-reductase, EC 1.1.1.169
   2-Dehydropantoate + H+ + NADPH => NADP+ + (R)-Pantoate  (cytosol)
   Genes: ECSF_0385 or ECSF_3615

213. NAD kinase, EC 2.7.1.23
   ATP + NAD+ => ADP + H+ + NADP+  (cytosol)
   Genes: ECSF_2450

214. NAD nucleosidase, EC 3.5.1.-, 3.2.2.5, 3.2.2.6
   H2O + NAD+ => ADPribose + H+ + Nicotinamide  (cytosol)

215. Nicotinamidase, EC 3.5.1.19
   H2O + Nicotinamide => Nicotinate + Ammonium  (cytosol)
   Genes: ECSF_1629

216. NADP phosphatase, EC 3.1.3.2, 3.1.3.-, 3.1.3.1
   H2O + NADP+ => NAD+ + Phosphate  (cytosol)

217. NAD diphosphatase, EC 3.6.1.22, 3.6.1.9
   H2O + NAD+ => AMP + 2 H+ + NMN  (cytosol)
   Genes: ECSF_3850 or ECSF_2275

218. Nicotinamide-nucleotide adenylyltransferase, EC 2.7.7.18, 2.7.7.1
   ATP + H+ + NMN => NAD+ + Diphosphate  (cytosol)
   Genes: ECSF_4323 or ECSF_0579

219. Nicotinamide-nucleotide amidase, EC 3.5.1.42
   H2O + NMN => Ammonium + Nicotinate D-ribonucleotide  (cytosol)

220. NMN nucleosidase, EC 3.2.2.14
   H2O + NMN => H+ + Nicotinamide + Alpha-D-Ribose 5-phosphate  (cytosol)

221. NAD synthase (nh3), EC 6.3.5.1, 6.3.1.5
   ATP + Deamino-NAD+ + Ammonium => AMP + H+ + NAD+ + Diphosphate  (cytosol)
   Genes: ECSF_1601

222. Octanoate non-lipoylated apo domain ligase
   ATP + H+ + Octanoate (n-C8:0) => AMP + Octanoate (protein bound) + Diphosphate  (cytosol)
   Genes: ECSF_4319

223. Tyrosine lyase, EC 4.1.99.19
   S-Adenosyl-L-methionine + NADPH + L-Tyrosine => P-Cresol + 5'-Deoxyadenosine + Dehydroglycine + H+ + L-Methionine + NADP+  (cytosol)
   Genes: ECSF_3844

224. Thiamine kinase, EC 2.7.1.89
   ATP + Thiamin => ADP + H+ + Thiamin monophosphate  (cytosol)
   Genes: ECSF_1006

225. Biotin sulfoxide reductase
   D-biotin d-sulfoxide + H+ + NADH => Biotin + H2O + NAD+  (cytosol)
   Genes: ECSF_3386

226. Nmn hydrolysis, EC 3.1.3.5, 3.1.3.-
   H2O + NMN => Phosphate + N Ribosylnicotinamide  (extracellular space)
   Genes: ECSF_2554

227. Ribosylnicotinamide kinase, EC 2.7.1.22
   ATP + N Ribosylnicotinamide => ADP + H+ + NMN  (cytosol)
   Genes: ECSF_4323

228. Biotin sulfoxide reductase, EC 1.-.-.-
   D-biotin d-sulfoxide + H+ + NADPH => Biotin + H2O + NADP+  (cytosol)
   Genes: ECSF_3386